Organism: Pseudomonas aeruginosa PAO1
Location: Cytoplasmic Membrane
General function: transport, hydroxyproline transport
Specific function: transporter activity

Protein: amino acid ABC transporter membrane protein (PA1257)